Triglycerides (part 1 of 4)
Mus musculus, Comparative Toxicogenomics Database, MeSH D014280

Interactions in context:
- ACAA1B protein affects the reaction [pirinixic acid results in decreased abundance of Triglycerides] (PMID 19772884)
- ACAA1B protein results in increased abundance of Triglycerides (PMID 19772884)
- ADORA1 gene mutant form promotes the reaction [Ethanol results in increased abundance of Triglycerides] (PMID 23692951)
- AHR protein results in increased abundance of Triglycerides (PMID 29416063)
- NR0B2 protein inhibits the reaction [AHR protein results in increased abundance of Triglycerides] (PMID 29416063)
- PEMT protein promotes the reaction [AHR protein results in increased abundance of Triglycerides] (PMID 29416063)
- ANGPTL4 protein results in increased abundance of Triglycerides (PMID 19805517)
- APOC1 results in increased abundance of Triglycerides (PMID 21862721)
- Aspirin inhibits the reaction [APOC1 results in increased abundance of Triglycerides] (PMID 21862721)
- 24-diamino-5-phenylthiazole inhibits the reaction [[APOE gene mutant form results in increased susceptibility to Dietary Fats] which results in increased abundance of Triglycerides] (PMID 32853627)
- 24-diamino-5-phenylthiazole inhibits the reaction [T0901317 promotes the reaction [[APOE gene mutant form results in increased susceptibility to Dietary Fats] which results in increased abundance of Triglycerides]] (PMID 32853627)
- [[Air Pollutants results in increased abundance of Particulate Matter] promotes the reaction [APOE protein affects the susceptibility to Dietary Fats]] which affects the abundance of Triglycerides (PMID 34673409)
- [APOE affects the susceptibility to Dietary Fats] which affects the abundance of Triglycerides (PMID 21908651)
- APOE gene mutant form results in increased abundance of Triglycerides (PMID 24933211)
- [APOE gene mutant form results in increased susceptibility to Dietary Fats] which results in increased abundance of Triglycerides (PMID 32853627)
- Capsaicin inhibits the reaction [[APOE affects the susceptibility to Dietary Fats] which affects the abundance of Triglycerides] (PMID 21908651)
- N-butyloxycarbonyl-methionyl-aspartyl-glycyl-cysteinyl-glutamyl-leucine inhibits the reaction [[[Air Pollutants results in increased abundance of Particulate Matter] promotes the reaction [APOE protein affects the susceptibility to Dietary Fats]] which affects the abundance of Triglycerides] (PMID 34673409)
- notoginsenoside R1 inhibits the reaction [APOE gene mutant form results in increased abundance of Triglycerides] (PMID 24933211)
- T0901317 promotes the reaction [[APOE gene mutant form results in increased susceptibility to Dietary Fats] which results in increased abundance of Triglycerides] (PMID 32853627)
- AQP9 gene mutant form results in increased abundance of Triglycerides (PMID 17360690)
- FGF15 gene mutant form results in increased abundance of Triglycerides (PMID 28673684)
- FGF19 protein affects the reaction [NR1H4 protein affects the abundance of Triglycerides] (PMID 22130247)
- FGF21 gene mutant form results in increased uptake of Triglycerides (PMID 29289645)
- FGF21 protein affects the abundance of Triglycerides (PMID 15902306)
- FGF21 protein inhibits the reaction [PPARD gene mutant form results in increased uptake of Triglycerides] (PMID 29289645)
- FGF21 protein inhibits the reaction [Tunicamycin promotes the reaction [PPARD gene mutant form results in increased uptake of Triglycerides]] (PMID 29289645)
- Tunicamycin inhibits the reaction [FGF21 protein inhibits the reaction [PPARD gene mutant form results in increased uptake of Triglycerides]] (PMID 29289645)
- GJB1 protein results in decreased abundance of Triglycerides (PMID 27859493)
- GPLD1 protein affects the abundance of Triglycerides (PMID 16219662)
- [Niacin binds to and results in increased activity of HCAR2 protein] which results in decreased abundance of Triglycerides (PMID 12563315)
- bisphenol A inhibits the reaction [[INS protein co-treated with Dexamethasone co-treated with 1-Methyl-3-isobutylxanthine] results in increased abundance of Triglycerides] (PMID 22197818)
- butylbenzyl phthalate promotes the reaction [[INS protein co-treated with Dexamethasone co-treated with 1-Methyl-3-isobutylxanthine] results in increased abundance of Triglycerides] (PMID 28595985)
- Curcumin inhibits the reaction [butylbenzyl phthalate promotes the reaction [[INS protein co-treated with Dexamethasone co-treated with 1-Methyl-3-isobutylxanthine] results in increased abundance of Triglycerides]] (PMID 28595985)
- Curcumin inhibits the reaction [[INS protein co-treated with Dexamethasone co-treated with 1-Methyl-3-isobutylxanthine] results in increased abundance of Triglycerides] (PMID 28595985)
- Diethylhexyl Phthalate promotes the reaction [[INS protein co-treated with Dexamethasone co-treated with 1-Methyl-3-isobutylxanthine] results in increased abundance of Triglycerides] (PMID 22197818)
- [INS protein co-treated with Dexamethasone co-treated with 1-Methyl-3-isobutylxanthine] results in increased abundance of Triglycerides (PMID 22197818, 28595985)
- Rosiglitazone promotes the reaction [[INS protein co-treated with Dexamethasone co-treated with 1-Methyl-3-isobutylxanthine] results in increased abundance of Triglycerides] (PMID 28595985)
- tributyltin promotes the reaction [[INS protein co-treated with Dexamethasone co-treated with 1-Methyl-3-isobutylxanthine] results in increased abundance of Triglycerides] (PMID 22197818)
- argatroban inhibits the reaction [[LDLR gene mutant form results in increased susceptibility to Dietary Fats] which results in increased abundance of Triglycerides] (PMID 22841818)
- [LDLR gene mutant form results in increased susceptibility to Dietary Fats] which results in increased abundance of Triglycerides (PMID 22841818)
- Glucagon analog inhibits the reaction [LEPR gene mutant form results in increased abundance of Triglycerides] (PMID 29988851)
- LEPR gene mutant form results in increased abundance of Triglycerides (PMID 29988851)
- [LEPR gene mutant form results in increased susceptibility to Dietary Fats] which results in increased abundance of Triglycerides (PMID 35235096)
- [LIPC gene mutant form co-treated with LIPG gene mutant form] results in decreased abundance of Triglycerides (PMID 24777581)
- LIPC gene mutant form results in decreased abundance of Triglycerides (PMID 24777581)
- LIPG gene mutant form results in decreased abundance of Triglycerides (PMID 24777581)
- [Orlistat results in decreased activity of LPL protein] which affects the uptake of Triglycerides (PMID 12388125)
- MET gene mutant form promotes the reaction [[Cholesterol, Dietary co-treated with Sodium Cholate] results in increased abundance of Triglycerides] (PMID 27394961)
- NFE2L2 protein affects the reaction [Ethanol results in increased abundance of Triglycerides] (PMID 22627062)
- [NFE2L2 protein mutant form co-treated with Streptozocin] results in increased abundance of Triglycerides (PMID 20086057)
- NOS3 gene mutant form results in increased abundance of Triglycerides (PMID 12947532, 20876122)
- sodium nitrate inhibits the reaction [NOS3 gene mutant form results in increased abundance of Triglycerides] (PMID 20876122)
- NR1H4 protein affects the abundance of Triglycerides (PMID 22130247)
- NR3C1 protein affects the metabolism of and affects the abundance of Triglycerides (PMID 15919808)
- NR5A2 gene mutant form results in increased abundance of Triglycerides (PMID 29515023)
- PANX1 gene mutant form results in increased abundance of Triglycerides (PMID 29246445)
- PER1 gene mutant form inhibits the reaction [Ethanol results in increased abundance of Triglycerides] (PMID 24144995)
- PLIN2 protein affects the secretion of Triglycerides (PMID 16282640)
- [[Bezafibrate results in increased activity of PPARA protein] which results in increased uptake of and results in increased oxidation of Fatty Acids] which results in decreased abundance of Triglycerides (PMID 19124612)
- [Fenofibrate binds to and results in increased activity of PPARA protein] which affects the abundance of Triglycerides (PMID 18356826)
- [pirinixic acid binds to and results in increased activity of PPARA protein] which affects the abundance of Triglycerides (PMID 18356826)
- [pirinixic acid results in increased activity of PPARA protein] which results in decreased abundance of Triglycerides (PMID 19772884)
- PPARA protein affects the abundance of Triglycerides (PMID 16282640, 20059764)
- PPARA protein inhibits the reaction [2-methyl-c-5-(4-(5-methyl-2-(4-methylphenyl)-4-oxazolyl)butyl)-1,3-dioxane-r-2-carboxylic acid results in decreased abundance of Triglycerides] (PMID 14982965)
- PPARA protein inhibits the reaction [GW 7647 results in increased abundance of Triglycerides] (PMID 21324916)
- PPARA protein promotes the reaction [pirinixic acid results in decreased abundance of Triglycerides] (PMID 20059764)
- PPARD gene mutant form promotes the reaction [Tunicamycin results in increased uptake of Triglycerides] (PMID 29289645)
- [PPARD gene mutant form results in increased susceptibility to Tunicamycin] which results in increased uptake of Triglycerides (PMID 29289645)
- PPARD gene mutant form results in increased uptake of and results in increased abundance of Triglycerides (PMID 29289645)
- SCD1 gene mutant form inhibits the reaction [Fructose results in increased abundance of Triglycerides] (PMID 15066988)
- SCD1 protein affects the reaction [Tetrachlorodibenzodioxin results in increased abundance of Triglycerides] (PMID 21890736)
- Triolein inhibits the reaction [SCD1 gene mutant form inhibits the reaction [Fructose results in increased abundance of Triglycerides]] (PMID 15066988)
- SORT1 protein affects the abundance of Triglycerides (PMID 24986865)
- SORT1 protein inhibits the reaction [PX-866 results in increased abundance of Triglycerides] (PMID 25805502)
- [Bezafibrate results in decreased expression of SREBF1] which results in decreased abundance of Triglycerides (PMID 19124612)
- TRIB3 protein results in increased abundance of and results in increased secretion of Triglycerides (PMID 32929351)

Effects on cell and tissue processes:
- [[Tretinoin results in increased positive regulation of phenotypic switching] which affects cell communication] which results in increased secretion of Triglycerides, in Liver, Hepatocytes (PMID 32929351)
- TRIB3 protein inhibits the reaction [[[Tretinoin results in increased positive regulation of phenotypic switching] which affects cell communication] which results in increased secretion of Triglycerides], in Liver, Hepatocytes (PMID 32929351)
- TRIB3 protein promotes the reaction [[[Tretinoin results in increased positive regulation of phenotypic switching] which affects cell communication] which results in increased secretion of Triglycerides], in Liver, Hepatocytes (PMID 32929351)
- [Vitamin K 3 inhibits the reaction [[1-Methyl-3-isobutylxanthine co-treated with Dexamethasone co-treated with INS1 protein] results in increased fat cell differentiation]] which results in increased abundance of Triglycerides, in 3T3-L1 Cells, Adipocytes (PMID 33945810)
- [columbamine affects glycolipid metabolic process] which results in decreased abundance of Triglycerides, in 3T3-L1 Cells (PMID 32535096)
- [coptisine affects glycolipid metabolic process] which results in decreased abundance of Triglycerides, in 3T3-L1 Cells (PMID 32535096)
- [ginsenoside Rg3 affects glycolipid metabolic process] which results in decreased abundance of Triglycerides, in 3T3-L1 Cells (PMID 32535096)
- [ginsenoside Rg5 affects glycolipid metabolic process] which results in decreased abundance of Triglycerides, in 3T3-L1 Cells (PMID 32535096)
- [ginsenoside Rh4 affects glycolipid metabolic process] which results in decreased abundance of Triglycerides, in 3T3-L1 Cells (PMID 32535096)
- [ginsenoside Rk1 affects glycolipid metabolic process] which results in decreased abundance of Triglycerides, in 3T3-L1 Cells (PMID 32535096)
- [ginsenoside Ro affects glycolipid metabolic process] which results in decreased abundance of Triglycerides, in 3T3-L1 Cells (PMID 32535096)
- [kukoamine B affects glycolipid metabolic process] which results in decreased abundance of Triglycerides, in 3T3-L1 Cells (PMID 32535096)
- [panaxadiol affects glycolipid metabolic process] which results in decreased abundance of Triglycerides, in 3T3-L1 Cells (PMID 32535096)
- [Ethanol results in increased lipid droplet formation] which results in increased abundance of Triglycerides, in Liver, Cytoplasm (PMID 35429548)
- [4-(2-(2-chloro-4-((5-cyclopropyl-3-(2,6-dichlorophenyl)-4-isoxazolyl)methoxy)phenyl)cyclopropyl)benzoic acid results in increased lipid homeostasis] which results in decreased abundance of Triglycerides, in Plasma (PMID 22918042)
- [4-(2-(2-chloro-4-((5-cyclopropyl-3-(2,6-dichlorophenyl)-4-isoxazolyl)methoxy)phenyl)cyclopropyl)benzoic acid results in increased lipid homeostasis] which results in decreased abundance of Triglycerides, in Liver (PMID 22918042)
- [4-(4-(3-adamantan-1-ylureido)cyclohexyloxy)benzoic acid results in increased lipid homeostasis] which results in decreased abundance of Triglycerides, in Plasma (PMID 25724490)
- [4-(((6-((5-cyclopropyl-3-(2,6-dichlorophenyl)-4-isoxazolyl)methoxy)-2-(trifluoromethyl)-3-pyridinyl)methylamino)methyl)benzoic acid results in increased lipid homeostasis] which results in decreased abundance of Triglycerides, in Plasma (PMID 22918042)
- [alisol B 23-acetate affects lipid homeostasis] which results in decreased abundance of Triglycerides, in Plasma (PMID 33234731)
- [Cholesterol, Dietary results in decreased lipid homeostasis] which results in increased abundance of Triglycerides, in Plasma (PMID 22771189)
- [[Dietary Carbohydrates deficiency co-treated with Amino Acids, Peptides, and Proteins] results in decreased lipid homeostasis] which results in increased abundance of Triglycerides, in Plasma (PMID 22771189)
- [[Dietary Fats co-treated with Dietary Sucrose] results in decreased lipid homeostasis] which results in increased abundance of Triglycerides, in Liver (PMID 21462320)
- [[Dietary Fats co-treated with Dietary Sucrose] results in decreased lipid homeostasis] which results in increased abundance of Triglycerides, in Plasma (PMID 21462320)
- [Dietary Fats results in decreased lipid homeostasis] which results in increased abundance of Triglycerides, in Plasma (PMID 26655953)
- [GW 4064 results in increased lipid homeostasis] which results in decreased abundance of Triglycerides, in Serum (PMID 23371517)
- [Maneb results in decreased lipid homeostasis] which results in increased abundance of Triglycerides, in Plasma (PMID 26210702)
- [[Methionine deficiency co-treated with Choline deficiency] results in decreased lipid homeostasis] which results in increased abundance of Triglycerides, in Liver (PMID 25712622)
- obeticholic acid inhibits the reaction [[Dietary Fats results in decreased lipid homeostasis] which results in increased abundance of Triglycerides], in Plasma (PMID 26655953)
- [obeticholic acid results in increased lipid homeostasis] which results in decreased abundance of Triglycerides, in Plasma (PMID 22918042)
- [obeticholic acid results in increased lipid homeostasis] which results in decreased abundance of Triglycerides, in Liver (PMID 22918042)
- [[perfluorooctane sulfonic acid co-treated with Ethanol] affects lipid homeostasis] which results in increased abundance of Triglycerides, in Plasma (PMID 40347464)
- [[perfluorooctane sulfonic acid co-treated with Ethanol] affects lipid homeostasis] which results in increased abundance of Triglycerides, in Liver (PMID 40347464)
- Quercetin inhibits the reaction [[[Dietary Fats co-treated with Dietary Sucrose] results in decreased lipid homeostasis] which results in increased abundance of Triglycerides], in Liver (PMID 21462320)
- Quercetin inhibits the reaction [[[Dietary Fats co-treated with Dietary Sucrose] results in decreased lipid homeostasis] which results in increased abundance of Triglycerides], in Plasma (PMID 21462320)
- Quercetin inhibits the reaction [[[Methionine deficiency co-treated with Choline deficiency] results in decreased lipid homeostasis] which results in increased abundance of Triglycerides], in Liver (PMID 25712622)
- [WAY-362450 results in increased lipid homeostasis] which results in decreased abundance of Triglycerides, in Plasma (PMID 22918042)
- [WAY-362450 results in increased lipid homeostasis] which results in decreased abundance of Triglycerides, in Liver (PMID 22918042)
- [alisol B 23-acetate results in decreased lipid import into cell] which results in decreased abundance of Triglycerides, in Liver, Blood (PMID 32739470)
- [[Air Pollutants results in increased abundance of Particulate Matter] which affects lipid metabolic process] which results in decreased abundance of Triglycerides, in Liver (PMID 36858098)
- [hexabromocyclododecane affects lipid metabolic process] which results in decreased abundance of Triglycerides, in Liver, Blood (PMID 39037918)
- [alisol B 23-acetate results in increased negative regulation of triglyceride biosynthetic process] which results in decreased abundance of Triglycerides, in Serum (PMID 35523117)
- [Ozone affects phospholipid metabolic process] which results in increased abundance of Triglycerides, in Lung (PMID 37202362)
- Rosiglitazone inhibits the reaction [[Ozone affects phospholipid metabolic process] which results in increased abundance of Triglycerides], in Lung (PMID 37202362)
- [perfluorooctane sulfonic acid results in increased positive regulation of fat cell differentiation] which results in increased abundance of Triglycerides, in 3T3-L1 Cells (PMID 26548598)
- [NR1H3 protein results in increased positive regulation of lipid biosynthetic process] which results in increased abundance of Triglycerides, in Liver (PMID 27480224)
- [NR1H3 protein results in increased positive regulation of lipid biosynthetic process] which results in increased abundance of Triglycerides, in Hepatocytes, Cells, Cultured (PMID 27480224)
- NUS1 gene mutant form promotes the reaction [[NR1H3 protein results in increased positive regulation of lipid biosynthetic process] which results in increased abundance of Triglycerides], in Liver (PMID 27480224)
- NUS1 gene mutant form promotes the reaction [[NR1H3 protein results in increased positive regulation of lipid biosynthetic process] which results in increased abundance of Triglycerides], in Hepatocytes, Cells, Cultured (PMID 27480224)
- Ethanol inhibits the reaction [[[INS protein co-treated with 1-Methyl-3-isobutylxanthine co-treated with Dexamethasone] results in increased positive regulation of lipid metabolic process] which results in increased abundance of Triglycerides], in 3T3-L1 Cells, Intracellular Space (PMID 32171850)
- GHRL protein inhibits the reaction [[[INS protein co-treated with 1-Methyl-3-isobutylxanthine co-treated with Dexamethasone] results in increased positive regulation of lipid metabolic process] which results in increased abundance of Triglycerides], in 3T3-L1 Cells, Intracellular Space (PMID 32171850)
- [[INS protein co-treated with 1-Methyl-3-isobutylxanthine co-treated with Dexamethasone] results in increased positive regulation of lipid metabolic process] which results in increased abundance of Triglycerides, in 3T3-L1 Cells, Intracellular Space (PMID 32171850)
- [perfluorooctanoic acid results in increased positive regulation of lipid metabolic process] which results in increased abundance of Triglycerides, in Liver (PMID 34627976)
- [quizalofop-ethyl results in increased positive regulation of lipid metabolic process] which results in increased abundance of Triglycerides, in 3T3-L1 Cells (PMID 31086981)
- [GW 4064 results in decreased positive regulation of lipid storage] which results in increased abundance of Triglycerides, in Liver (PMID 23371517)
- Berberine inhibits the reaction [[Dietary Fats results in increased positive regulation of sequestering of triglyceride] which results in increased abundance of Triglycerides], in Blood (PMID 37511356)
- [[Dietary Fats co-treated with Dietary Sucrose] results in increased positive regulation of triglyceride biosynthetic process] which results in increased abundance of Triglycerides, in Serum (PMID 36511616)
- [Diethylhexyl Phthalate results in increased positive regulation of triglyceride biosynthetic process] which results in increased abundance of Triglycerides, in Liver (PMID 35019730)
- [perfluorooctanoic acid affects positive regulation of triglyceride biosynthetic process] which results in increased abundance of Triglycerides, in Liver (PMID 34252412)
- PPARA gene mutant form promotes the reaction [[perfluorooctanoic acid affects positive regulation of triglyceride biosynthetic process] which results in increased abundance of Triglycerides], in Serum (PMID 34252412)
- [Dietary Fats results in decreased regulation of circadian rhythm] which affects the abundance of Triglycerides, in Plasma (PMID 25640840)
- Resveratrol inhibits the reaction [[Dietary Fats results in decreased regulation of circadian rhythm] which affects the abundance of Triglycerides], in Plasma (PMID 25640840)
- [2,2',4,4'-tetrabromodiphenyl ether affects regulation of lipid metabolic process] which results in decreased abundance of Triglycerides, in Blood (PMID 30294300)
- [2,2',4,4'-tetrabromodiphenyl ether affects regulation of lipid metabolic process] which results in increased abundance of Triglycerides, in Liver (PMID 30294300)
- [cyanoginosin LR affects regulation of lipid metabolic process] which results in decreased abundance of Triglycerides, in Serum (PMID 26984711)
- [Dietary Fats affects regulation of lipid metabolic process] which results in decreased abundance of Triglycerides, in Colon, Epithelium (PMID 29346762)
- [Lipofectamine results in increased regulation of lipid metabolic process] which results in increased abundance of Triglycerides, in Hepatocytes, Cells, Cultured (PMID 26233687)
- [Arsenic affects regulation of triglyceride biosynthetic process] which results in increased abundance of Triglycerides, in Serum (PMID 39098089)
- 2-chloro-5-nitrobenzanilide inhibits the reaction [gypenoside LXXV affects the reaction [[LEPR gene mutant form affects regulation of triglyceride metabolic process] which results in increased abundance of Triglycerides]], in Serum (PMID 35192202)
- [Dietary Fats affects regulation of triglyceride metabolic process] which results in increased abundance of Triglycerides, in Liver (PMID 36234935)
- [Diethylhexyl Phthalate affects regulation of triglyceride metabolic process] which results in increased abundance of Triglycerides, in Plasma (PMID 31577137)
- [Glucose affects regulation of triglyceride metabolic process] which results in increased abundance of Triglycerides, in Kidney Tubules, Epithelial Cells, Cell Line (PMID 34485530)
- gypenoside LXXV affects the reaction [[LEPR gene mutant form affects regulation of triglyceride metabolic process] which results in increased abundance of Triglycerides], in Serum (PMID 35192202)
- morroniside inhibits the reaction [[Glucose affects regulation of triglyceride metabolic process] which results in increased abundance of Triglycerides], in Kidney Tubules, Epithelial Cells, Cell Line (PMID 34485530)
- morroniside inhibits the reaction [[Palmitic Acid affects regulation of triglyceride metabolic process] which results in increased abundance of Triglycerides], in Kidney Tubules, Epithelial Cells, Cell Line (PMID 34485530)
- [Palmitic Acid affects regulation of triglyceride metabolic process] which results in increased abundance of Triglycerides, in Kidney Tubules, Epithelial Cells, Cell Line (PMID 34485530)
- torularhodin inhibits the reaction [[Dietary Fats affects regulation of triglyceride metabolic process] which results in increased abundance of Triglycerides], in Liver (PMID 36234935)
- [[morin results in decreased T-helper 17 cell lineage commitment] which affects triglyceride metabolic process] which results in decreased abundance of Triglycerides, in T-Lymphocytes, Cells, Cultured (PMID 36121554)
